Fanconi Anemia Proteins, DNA Interstrand Crosslink Repair Pathways, and Cancer Therapy
Fanconi Anemia Proteins, DNA Interstrand Crosslink Repair Pathways, and Cancer Therapy. Paul R. Andreassen, et al. Curr Cancer Drug Targets. ;9(1):101-117. PMC4934657, Fig. 3

At least eight of the FA proteins, FANC- A, B, C, E, F, G, L, and M, form a complex which is predominantly nuclear and which is required for the monoubiquitination of the FA proteins, FANCD2 and FANCI, either during S phase or in response to DNA damage. This biochemical pathway is termed the FA pathway. FAAP24 and FAAP100 are associated with the FA nuclear core complex but have not been identified as FA genes (indicated by lighter colored symbols for these proteins in the figure). The ATR checkpoint kinase and USP1/UAF1 have also not been identified as FA proteins, but are critical for the regulation of FANCD2 monoubiquitination. ATR is required for FANCD2 monoubiquitination in response to DNA damage by an unknown mechanism and USP1/UAF1 deubiquitinates FANCD2. Monoubiquitinated FANCD2 is targeted to chromatin, where it interacts with the FA protein BRCA2/FANCD1. Monoubiquitinated FANCD2 organizes BRCA2/FANCD1 foci in response to DNA damage. PALB2/FANCN is a recently identified FA protein which is a partner of BRCA2FANCD1 required for its stability and recruitment to chromatin. BRIP1/FANCJ, like BRCA2/FANCD1 and PALB2/FANCN, is not required for FANCD2 monoubiquitination and is therefore proposed to function downstream of, or in association with, monoubiquitinated FANCD2. The functional relationship of BRIP1/FANCJ to other FA proteins has not been determined.

Automatic matches of the figure's words to Homo sapiens gene names (unchecked): ATR, UBE2T, PALB2, USP1
